Disease: Lung-brain developmental disorder
KEGG disease H03101
Category: Congenital malformation

Lung-brain developmental disorder (LBDD) is a syndromic surfactant dysfunction disorder characterized by early-onset respiratory distress, chronic hypoxemia, and developmental delay. It has been reported that bi-allelic loss-of-function mutations in TMEM63B cause this syndrome. TMEM63B encodes a mechanosensitive ion channel expressed in alveolar type II epithelial cells, where it mediates stretch-induced surfactant secretion.

## Genes
  TMEM63B (transmembrane protein 63B)

## Classification
  Human diseases in ICD-11 classification > 20 Developmental anomalies > Multiple developmental anomalies or syndromes > LD2F  Syndromes with multiple structural anomalies, without predominant body system involvement

## Cross-references
  ICD-11: LD2F.Y
  OMIM: 621645

## References
  Chan SH et al. Bi-allelic loss-of-function variants in TMEM63B cause syndromic surfactant dysfunction disorder. Am J Hum Genet 113:1558-1569 (2026) doi:10.1016/j.ajhg.2026.05.008
